Amino sugar and nucleotide sugar metabolism and Galactose metabolism in Kluyveromyces lactis NRRL Y-1140
Subsystem of OptFlux repository model iOD907, a genome-scale metabolic model of Kluyveromyces lactis NRRL Y-1140. It holds 3 reactions and 3 genes.

1. R00291 C3 (UDP-glucose<=>UDP-alpha-D-galactose), EC 5.1.3.2
   C00029 UDP-glucose ⇌ C00052 UDP-alpha-D-galactose  (cytoplasmic)
   Genes: GAL10_KLLA0F08415g
   KEGG R00291

2. R00955 C3 (UDP-glucose+alpha-D-Galactose1-phosphate<=>D-Glucose1-phosphate+UDP-alpha-D-galactose), EC 2.7.7.12
   C00029 UDP-glucose + C00446_alpha-D-Galactose 1-phosphate_C6H13O9P ⇌ C00103_D-Glucose 1-phosphate_C6H13O9P + C00052 UDP-alpha-D-galactose  (cytoplasmic)
   Genes: GAL7_KLLA0F08437g
   KEGG R00955

3. R01092 C3 (ATP+D-Galactose=>ADP+alpha-D-Galactose1-phosphate), EC 2.7.1.6
   C00002 ATP + C00124 D-Galactose → C00446_alpha-D-Galactose 1-phosphate_C6H13O9P + C00008 ADP  (cytoplasmic)
   Genes: GAL1_KLLA0F08393g
   KEGG R01092

Genes: GAL10_KLLA0F08415g, GAL7_KLLA0F08437g, GAL1_KLLA0F08393g